# Circadian locomoter output cycles protein kaput (gene CLOCK, UniProt O15516, HMDBP11569, locus 4q12); also called Class E basic helix-loop-helix protein 8, bHLHe8, hCLOCK

Organism: Homo sapiens
Type: enzyme
EC: 2.3.1.48
Location: Nucleus; Cytoplasm
General function: Involved in transcription regulator activity
Specific function: ARNTL/2-CLOCK heterodimers activate E-box element (5'-CACGTG-3') transcription of a number of proteins of the circadian clock. Activates transcription of PER1 and PER2. This transcription is inhibited in a feedback loop by PER and CRY proteins. Has intrinsic histone acetyltransferase activity and this enzymatic function contributes to chromatin-remodeling events implicated in circadian control of gene expression (By similarity). Acetylates primarily histones H3 and H4 (By similarity). Acetylates also a non-histone substrate: ARNTL (By similarity). Plays a role in DNA damage response (DDR) signaling during the S phase.
Domains: PAS (PF00989), HLH (PF00010), PAS_3 (PF08447)

## Reactions
Acetyl-CoA+[histone] = Coenzyme A+acetyl-[histone] (experimental data)

## Pathways
Circadian rhythm (map04710); Dopaminergic synapse (map04728); Herpes simplex virus 1 infection (map05168)

## Associated metabolites
Acetyl-CoA; Coenzyme A; ARGININOSUCCINATE

## Gene Ontology
Biological process: signal transduction; histone acetylation; cellular response to ionizing radiation; circadian regulation of gene expression; DNA damage checkpoint; entrainment of circadian clock; photoperiodism
Cellular component: cytosol; chromosome; transcription factor complex
Component: organelle; membrane-bounded organelle; intracellular membrane-bounded organelle; nucleus
Function: sequence-specific dna binding transcription factor activity; molecular transducer activity; signal transducer activity; transcription regulator activity
Molecular function: signal transducer activity; histone acetyltransferase activity; E-box binding; RNA polymerase II core promoter proximal region sequence-specific DNA binding; RNA polymerase II core promoter proximal region sequence-specific DNA binding transcription factor activity; RNA polymerase II transcription factor binding transcription factor activity involved in positive regulation of transcription
Process: signal transduction; regulation of cellular process; regulation of gene expression; regulation of transcription, dna-dependent; regulation of transcription; biological regulation; regulation of biological process; regulation of metabolic process; regulation of macromolecule metabolic process

## References
PMID 14702039, PMID 15489334, PMID 19534553, PMID 9205841, PMID 16474406, PMID 10198158